Organism: Streptococcus pneumoniae (strain ATCC BAA-255 / R6)

Member: Thymidylate synthase, gene thyA (spr0585), UniProt P67050, EC 2.1.1.45
  dUMP + (6R)-5,10-methylene-5,6,7,8-tetrahydrofolate = 7,8-dihydrofolate + dTMP [RHEA:12104]
  Location: Cytoplasm
  Function: Catalyzes the reductive methylation of 2'-deoxyuridine-5'-monophosphate (dUMP) to 2'-deoxythymidine-5'-monophosphate (dTMP) while utilizing 5,10-methylenetetrahydrofolate (mTHF) as the methyl donor and reductant in the reaction, yielding dihydrofolate (DHF) as a by-product. This enzymatic reaction provides an intracellular de novo source of dTMP, an essential precursor for DNA biosynthesis.
  Evidence for the pathway: by sequence model

Pathway: dTTP biosynthesis (pyrimidine metabolism) in Streptococcus pneumoniae (strain ATCC BAA-255 / R6).
